Reaction: 2 H2 (MNXM1108018) + ferricytochrome c3 (MNXM11554) = ferrocytochrome c3 (MNXM8608)
Not balanced or not checked.
Compounds:
- H2 (MNXM1108018; chebi:18276), H2, charge 0, SMILES [H][H]
- ferricytochrome c3 (MNXM11554; chebi:15691)
- ferrocytochrome c3 (MNXM8608; chebi:17714)

The same reaction in each source database:
- ModelSEED: 2 H2 + Ferricytochrome c3 = 4 H+ + Ferrocytochrome c3
- ModelSEED: 2 H2 + Cytochromes-c3-Oxidized = 4 H+ + Cytochromes-c3-Reduced

Names: Hydrogen:ferricytochrome-c3 oxidoreductase; R04015; hydrogenase [ambiguous]; CYTOCHROME-C3-HYDROGENASE-RXN.c; H2:ferricytochrome c3 oxidoreductase; cytochrome c3 reductase; cytochrome hydrogenase; cytochrome-c3 hydrogenase; hydrogen:ferricytochrome-c3 oxidoreductase
EC numbers: 1.12.2.1 (cytochrome-c3 hydrogenase)
Source identifiers: ModelSEED rxn06557, ModelSEED rxn19361
MetaNetX MNXR135287
